BorJ, Aminotransferase (MITE MITE0000189; uniprot Q70HZ5, genpept CAE45674.1)

Organism: Streptomyces parvulus
Cluster: borrelidin (MIBiG BGC0000031)

Reaction 1: amination. Replaces 12-C carbonyl with primary amine on the pre-borrelidin intermediate
  C[C@@H]1C[C@H](C)C[C@H](C)[C@@H](O)CC(=O)O[C@@H](C2CCC[C@@H]2C(=O)O)CC=CC=C(C=O)[C@H](O)[C@@H](C)C1 => C[C@@H]1C[C@H](C)C[C@H](C)[C@@H](O)CC(=O)O[C@@H](C2CCC[C@@H]2C(=O)O)CC=CC=C(CN)[C@H](O)[C@@H](C)C1 [intermediate]
  reaction SMARTS: [#6:1]1(/[#6@@:9]2-[#8:33]-[#6:31](=[#8:32])-[#6:30]-[#6@:28](/[#8:29])-[#6@@:26](\[#6:27])-[#6:25]-[#6@@:23](\[#6:24])-[#6:22]-[#6@@:20](\[#6:21])-[#6:19]-[#6@:17](/[#6:18])-[#6@@:15](/[#8:16])-[#6:13](-[#6:14]=[#8])=[#6:12]-[#6:34]=[#6:11]-[#6:10]-2)-[#6@@:5](\[#6:6](=[#8:8])-[#8:7])-[#6:4]-[#6:3]-[#6:2]-1>>[#6:1]1(/[#6@@:9]2-[#8:33]-[#6:31](=[#8:32])-[#6:30]-[#6@:28](/[#8:29])-[#6@@:26](\[#6:27])-[#6:25]-[#6@@:23](\[#6:24])-[#6:22]-[#6@@:20](\[#6:21])-[#6:19]-[#6@:17](/[#6:18])-[#6@@:15](/[#8:16])-[#6:13](-[#6:14]-[#7])=[#6:12]-[#6:34]=[#6:11]-[#6:10]-2)-[#6@@:5](\[#6:6](=[#8:8])-[#8:7])-[#6:4]-[#6:3]-[#6:2]-1
  evidence: In vitro assay, Knock-out studies, Site-directed mutagenesis; doi:10.1111/j.1365-2958.2004.04090.x

References: doi:10.1111/j.1365-2958.2004.04090.x